L-2,4-diketo-3-deoxyrhamnonate (cpd23713) in ModelSEED biochemistry

formula C6H7O5, charge -1, mass 160.0; SMILES C[C@H](O)C(=O)CC(=O)C(=O)[O-]; InChIKey CQZFXXYDOLONCO-VKHMYHEASA-M

Synonyms: (5S)-5-hydroxy-2,4-dioxohexanoate; 2,4-Diketo-3-deoxy-L-fuconate; 2,4-didehydro-3-deoxy-L-fuconate; 2,4-didehydro-3-deoxy-L-rhamnonate; 2,4-diketo-3-deoxy-L-fuconate

KEGG C20781; MetaCyc CPD-13044; ChEBI 131847

Formed in:
- NAD + 2-Dehydro-3-deoxy-L-rhamnonate <=> NADH + H+ + L-2,4-diketo-3-deoxyrhamnonate (rxn22385, EC 1.1.1.401)
- NAD + 2-Dehydro-3-deoxy-L-fuconate <=> NADH + H+ + L-2,4-diketo-3-deoxyrhamnonate (rxn40432)
Consumed in:
- H2O + L-2,4-diketo-3-deoxyrhamnonate => Pyruvate + H+ + L-Lactate (rxn22386)